Curated chemical-gene interactions, Comparative Toxicogenomics Database
Organism: Rattus norvegicus

The compound results in increased expression of:
- Mir182, Mir183, Mir96 (PMID 27208084)

Effects on cell and tissue processes:
- the compound results in increased cell death, in Retinal Pigment Epithelium (PMID 30336191)

Compound: sodium iodate (MeSH C032285)
